solute carrier family 45, member 1/2/4
KEGG ortholog K15378
Symbol: SLC45A1_2_4

Diseases:
- Oculocutaneous albinism (H00168)
- Syndromic intellectual developmental disorder (H02463)

Functional classification:
- KEGG Orthology (KO) > Brite Hierarchies > Protein families: signaling and cellular processes > Transporters
- Transporters > Solute carrier family (SLC) > SLC45: H+/sugar cotransporter

Genes in model organisms:
- Homo sapiens (human): SLC45A1, SLC45A2, SLC45A4
- Mus musculus (house mouse): Slc45a4, Slc45a2, Slc45a1
- Drosophila melanogaster (fruit fly): Slc45-1, lovit
- Arabidopsis thaliana (thale cress): SUT4, SUC2, SUC7, SUC1, SUC5, SUT2, SUC8, SUC9, SUC6
- Rattus norvegicus (rat): Slc45a1, Slc45a2, Slc45a4
- Danio rerio (zebrafish): slc45a4a, slc45a4b, slc45a2, slc45a1
- Schizosaccharomyces pombe (fission yeast): sut1
- Oryza sativa japonica (Japanese rice): 136353487, B1342F01.9, OsJ_08963, OsSUT1, OsSUT2

Cross-references:
- TC: 2.A.2.4 2.A.2.6

References:
- Shimokawa N et al. Past-A, a novel proton-associated sugar transporter, regulates glucose homeostasis in the brain. J Neurosci 22:9160-5 (2002) doi:10.1523/JNEUROSCI.22-21-09160.2002
- Chi A et al. Proteomic and bioinformatic characterization of the biogenesis and function of melanosomes. J Proteome Res 5:3135-44 (2006) doi:10.1021/pr060363j
- Vitavska O and Wieczorek H. The SLC45 gene family of putative sugar transporters. Mol Aspects Med 34:655-60 (2013) doi:10.1016/j.mam.2012.05.014
